# CTRG_04281 regulon

Organism: Candida tropicalis MYA 3404
Source: YEASTRACT+
Targets: 1 genes: 0 with DNA binding evidence, 1 with expression evidence, 0 with both
Sign: positive means that the factor raises the gene's expression

RT-qPCR (indirect evidence; PMID 39719163). Strain GH1374. Condition: Cells grown in Lee's glucose plates at 25ºC for 5 days. Genes positively regulated (1):
CTRG_02180

Systematic name: CTRG_04281
Product: Rca1p
